Escherichia coli serotype O:21/Salmonella enterica serotype O:38 O antigen biosynthesis (MetaCyc pathway; reactions matched in BKMS-react)

1. UDP-N-acetyl-alpha-D-glucosamine + ditrans,octacis-undecaprenyl phosphate = UMP + N-acetyl-alpha-D-glucosaminyl-diphospho-ditrans,octacis-undecaprenol
   enzyme: UDP-N-acetylglucosamine-undecaprenyl-phosphate N-acetylglucosaminephosphotransferase (EC 2.7.8.33) [Escherichia coli K-12 wecA; Bacillus subtilis subsp. subtilis str. 168 tagO]
   note: natural substrates
   ids: KEGG R08856; MetaCyc GLCNACPTRANS-RXN; BRENDA BR49478
2. UDP-N-acetyl-alpha-D-glucosamine + beta-D-Gal-(1rarr4)-beta-D-Glc-(1rarr3)-alpha-D-GalNAc-PP-Und = UDP + beta-D-Gal-(1rarr4)-[beta-D-GlcNAc-(1rarr2)]-beta-D-Glc-(1rarr3)-alpha-D-GalNAc-PP-Und + H+
   enzyme:  (EC 2.4.1)
   note: natural substrates
   ids: MetaCyc RXN-21953
3. UDP-alpha-D-glucose + alpha-D-GalNAc-PP-Und = UDP + beta-D-Glc-(1rarr3)-alpha-D-GalNAc-PP-Und + H+
   enzyme:  (EC 2.4.1)
   note: natural substrates
   ids: MetaCyc RXN-21948
4. UDP-alpha-D-galactose + beta-D-Glc-(1rarr3)-alpha-D-GalNAc-PP-Und = UDP + beta-D-Gal-(1rarr4)-beta-D-Glc-(1rarr3)-alpha-D-GalNAc-PP-Und + H+
   enzyme:  (EC 2.4.1)
   note: natural substrates
   ids: MetaCyc RXN-21954
5. UDP-alpha-D-galactose + beta-D-Gal-(1rarr4)-[beta-D-GlcNAc-(1rarr2)]-beta-D-Glc-(1rarr3)-alpha-D-GalNAc-PP-Und = UDP + beta-D-Gal-(1rarr4)-beta-D-Gal-(1rarr4)-[beta-D-GlcNAc-(1rarr2)]-beta-D-Glc-(1rarr3)-alpha-D-GalNAc-PP-Und + H+
   enzyme:  (EC 2.4.1)
   note: natural substrates
   ids: MetaCyc RXN-22187
6. N-acetyl-alpha-D-glucosaminyl-diphospho-ditrans,octacis-undecaprenol = N-acetyl-alpha-D-galactosaminyl-diphospho-ditrans,octacis-undecaprenol
   enzyme: N-acetyl-alpha-D-glucosaminyl-diphospho-ditrans,octacis-undecaprenol 4-epimerase (EC 5.1.3.26)
   note: natural substrates
   ids: MetaCyc RXN-14572; BRENDA BR50723
7. beta-D-Gal-(1rarr4)-beta-D-Gal-(1rarr4)-[beta-D-GlcNAc-(1rarr2)]-beta-D-Glc-(1rarr3)-alpha-D-GalNAc-PP-Und + H+ = beta-D-Gal-(1rarr4)-beta-D-Gal-(1rarr4)-[beta-D-GlcNAc-(1rarr2)]-beta-D-Glc-(1rarr3)-alpha-D-GalNAc-PP-Und + H+
   enzyme: no enzyme assigned
   note: natural substrates
   ids: MetaCyc RXN-22188
8. beta-D-Gal-(1rarr4)-beta-D-Gal-(1rarr4)-[beta-D-GlcNAc-(1rarr2)]-beta-D-Glc-(1rarr3)-alpha-D-GalNAc-PP-Und = Escherichia coli serotype O:21 O antigen + di-trans,octa-cis-undecaprenyl diphosphate + H+
   enzyme:  (EC 2.4.99)
   note: natural substrates, protein
   ids: MetaCyc RXN-22189
Gene names in square brackets are Swiss-Prot proteins with that EC number.